Lipopolysaccharide biosynthesis in Acinetobacter baumannii AYE
Subsystem of iCN718, a genome-scale metabolic model of Acinetobacter baumannii AYE. It holds 13 reactions and 13 genes.

1. Arabinose-5-phosphate isomerase (A5PISO), EC 5.3.1.13
   D-Ribulose 5-phosphate ⇌ D-Arabinose 5-phosphate  (cytosol)
   Genes: ABAYE_RS12520
   Rhea 23105, 23107; KEGG R01530; MetaNetX MNXR95132

2. 3-deoxy -D-manno-octulosonic -acid 8-phosphate synthase (KDOPS), EC 2.5.1.55
   D-Arabinose 5-phosphate + H2O + Phosphoenolpyruvate → 3-Deoxy-D-manno-octulosonate 8-phosphate + Phosphate  (cytosol)
   Genes: ABAYE_RS08665
   Rhea 14054, 14053; KEGG R03254; MetaNetX MNXR141202

3. 3-deoxy-manno-octulosonate-8-phosphatase (KDOPP), EC 3.1.3.45
   H2O + 3-Deoxy-D-manno-octulosonate 8-phosphate → 3-Deoxy-D-manno-2-octulosonate + Phosphate  (cytosol)
   Genes: ABAYE_RS12515
   Rhea 11501, 11503; MetaNetX MNXR141191

4. 3-deoxy-manno-octulosonate cytidylyltransferase (KDOCT2), EC 2.7.7.38
   CTP C9H12N3O14P3 + 3-Deoxy-D-manno-2-octulosonate → CMP-3-deoxy-D-manno-octulosonate + Diphosphate  (cytosol)
   Genes: ABAYE_RS10605
   Rhea 23449, 23448; MetaNetX MNXR100932

5. 3-deoxy-D-manno-octulosonic acid transferase (MOAT), EC 2.4.99.12
   CMP-3-deoxy-D-manno-octulosonate + 2,3,2'3'-Tetrakis(beta-hydroxymyristoyl)-D-glucosaminyl-1,6-beta-D-glucosamine 1,4'-bisphosphate → CMP C9H12N3O8P + H+ + KDO-lipid IV(A)  (cytosol)
   Genes: ABAYE_RS01395
   Rhea 28067, 28068; KEGG R04658; MetaNetX MNXR101683

6. 3-deoxy-D-manno-octulosonic acid transferase (MOAT2), EC 2.4.99.13
   CMP-3-deoxy-D-manno-octulosonate + KDO-lipid IV(A) → CMP C9H12N3O8P + H+ + KDO(2)-lipid IV(A)  (cytosol)
   Genes: ABAYE_RS01395
   Rhea 28063, 28062; KEGG R05074, R06285; MetaNetX MNXR101684

7. UNGSA1
   Tetradecanoyl-ACP + UDP-N-acetyl-D-glucosamine → Acyl carrier protein + UDP-3-O-(3-hydroxytetradecanoyl)-N-acetylglucosamine  (cytosol)
   Genes: ABAYE_RS08275

8. UDP-3-O-acetylglucosamine deacetylase (UHGADA), EC 3.5.1.108
   H2O + UDP-3-O-(3-hydroxytetradecanoyl)-N-acetylglucosamine → Acetate + UDP-3-O-(3-hydroxytetradecanoyl)-D-glucosamine  (cytosol)
   Genes: ABAYE_RS01305
   Rhea 25212, 25209; KEGG R04587; MetaNetX MNXR105110

9. UNGSA2
   Tetradecanoyl-ACP + UDP-3-O-(3-hydroxytetradecanoyl)-D-glucosamine → Acyl carrier protein + H+ + UDP-2,3-bis(3-hydroxytetradecanoyl)glucosamine  (cytosol)
   Genes: ABAYE_RS08265

10. Lipid A disaccaride synthase (LPADSS), EC 2.4.1.182
   2,3-Bis(3-hydroxytetradecanoyl)-beta-D-glucosaminyl 1-phosphate + UDP-2,3-bis(3-hydroxytetradecanoyl)glucosamine → H+ + Lipid A Disaccharide + UDP C9H11N2O12P2  (cytosol)
   Genes: ABAYE_RS10145
   Rhea 22668, 22669; KEGG R04606; MetaNetX MNXR101119

11. Tetraacyldisaccharide 4'kinase (TDSK), EC 2.7.1.130
   ATP C10H12N5O13P3 + Lipid A Disaccharide → ADP C10H12N5O10P2 + H+ + 2,3,2'3'-Tetrakis(beta-hydroxymyristoyl)-D-glucosaminyl-1,6-beta-D-glucosamine 1,4'-bisphosphate  (cytosol)
   Genes: ABAYE_RS10610
   Rhea 20702, 20701; KEGG R04657; MetaNetX MNXR104762

12. UDDH23
   H2O + UDP-2,3-bis(3-hydroxytetradecanoyl)glucosamine → H+ + 2,3-Bis(3-hydroxytetradecanoyl)-beta-D-glucosaminyl 1-phosphate + UMP C9H11N2O9P  (cytosol)
   Genes: ABAYE_RS07650

13. LAULKD
   KDO2-(lauroyl)-lipid4 + Tetradecanoyl-ACP → Acyl carrier protein + KDO(2)-lipid IV(A)  (cytosol)
   Genes: ABAYE_RS04940 or ABAYE_RS16620

Genes: ABAYE_RS01305, ABAYE_RS10145, ABAYE_RS10610, ABAYE_RS01395, ABAYE_RS08665, ABAYE_RS12515, ABAYE_RS10605, ABAYE_RS12520, ABAYE_RS07650, ABAYE_RS08275, ABAYE_RS08265, ABAYE_RS04940, ABAYE_RS16620